Pathway figure: Propensity Scores for Prediction and Characterization of Bioluminescent Proteins from Sequences
Paper: Propensity Scores for Prediction and Characterization of Bioluminescent Proteins from Sequences. Hui-Ling Huang. PLoS One. 2014;9(5):e97158. PMC4020813, F8
Automatic matches of the figure's words to Mus musculus gene names (unchecked): ac, gs, Gs

Caption: The drug discovery of high-throughput screening is monitored by activation of the calcium-sensitive photoprotein light production. Ligand-mediated activation of Gs-coupled receptors stimulates cAMP synthesis by adenylyl cyclase (AC) and opening of the cAMP-gated heteromultimeric cyclic nucleotide-gated (CNG) channel. Calcium ions from the extracellular solution enter the cell through the CNG channel and are detected by photoprotein luminescence measurements. Gq-coupled receptor activation stimulates the phospholipase C (PLC)/IP3 pathway detected via photoprotein luminescence stimulated by calcium released from the endoplasmic reticulum (ER).
